Type: protein
Organism: Homo sapiens

Curated causal relations that act on it:
- FCN2 (Ficolin-2) up-regulates the activity of [this protein] by binding.
  Evidence (PMID 17204478): In the lectin pathway, mannose-binding lectin (MBL) and ficolins bind to pathogens and activate MBL-associated serine protease-2 (MASP-2)
- FCN3 (Ficolin-3) up-regulates the activity of [this protein] by binding.
  Evidence (PMID 17204478): In the lectin pathway, mannose-binding lectin (MBL) and ficolins bind to pathogens and activate MBL-associated serine protease-2 (MASP-2)
- MBL2 (Mannose-binding protein C) up-regulates the activity of [this protein] by binding.
  Evidence (PMID 9087411; Homo sapiens): The results (Fig. 3A) show that the anti-MBL antibody, in addition to binding MBL captures both MASP-1 and MASP-2 Our results emphasize the similarity between complement activation through the MBL, or 'MBLectin' pathway of the innate immune system and the classical pathway of complement activation (Fig. 5).

Regulated entity: MASP2
Identifier: O00187
Protein name: Mannan-binding lectin serine protease 2